glycolysis III (from glucose) (MetaCyc pathway; reactions matched in BKMS-react)

1. 2-phospho-D-glycerate = 3-phospho-D-glycerate
   enzyme: phosphoglycerate mutase (2,3-diphosphoglycerate-dependent) (EC 5.4.2.11) [Homo sapiens PGAM1, PGAM2, PGAM4, BPGM; Mus musculus Pgam1, Pgam2, Bpgm; Saccharomyces cerevisiae S288C GPM1, GPM2, GPM3; Escherichia coli K-12 gpmA; Arabidopsis thaliana gpmA1, gpmA2]; phosphoglycerate mutase (2,3-diphosphoglycerate-independent) (EC 5.4.2.12) [Escherichia coli K-12 gpmI; Arabidopsis thaliana PGM1, PGM2; Bacillus subtilis subsp. subtilis str. 168 gpmI]
   note: natural substrates
   ids: KEGG R01518; MetaCyc 3PGAREARR-RXN,RXN-15513; SABIO-RK 7641; BRENDA BR17
2. 2-phospho-D-glycerate = phosphoenolpyruvate + H2O
   enzyme: phosphopyruvate hydratase (EC 4.2.1.11) [Homo sapiens ENO4, ENO1, ENO3, ENO2; Mus musculus Eno4, Eno1, Eno3, Eno2; Saccharomyces cerevisiae S288C ENO1, ENO2, ERR1, ERR2, ERR3; Escherichia coli K-12 eno; Arabidopsis thaliana ENO1, ENO2, ENO3; Bacillus subtilis subsp. subtilis str. 168 eno]
   note: natural substrates
   ids: KEGG R00658; MetaCyc 2PGADEHYDRAT-RXN; SABIO-RK 8; BRENDA BR3384
3. alpha-D-glucose 6-phosphate = beta-D-fructofuranose 6-phosphate
   enzyme: glucose-6-phosphate isomerase (EC 5.3.1.9) [Homo sapiens GPI; Mus musculus Gpi; Saccharomyces cerevisiae S288C PGI1; Escherichia coli K-12 pgi; Arabidopsis thaliana PGI1, PGIC; Bacillus subtilis subsp. subtilis str. 168 pgi]
   note: reversible; natural substrates
   ids: KEGG R02740; MetaCyc PGLUCISOM-RXN; BRENDA BR240
4. D-fructose 1,6-bisphosphate = glycerone phosphate + D-glyceraldehyde 3-phosphate
   enzyme: fructose-bisphosphate aldolase (EC 4.1.2.13) [Homo sapiens ALDOA, ALDOB, ALDOC; Mus musculus Aldoa, Aldob, Aldoc; Saccharomyces cerevisiae S288C FBA1; Escherichia coli K-12 fbaB, fbaA; Arabidopsis thaliana FBA4, FBA5, FBA6, FBA7, FBA8, FBA1, FBA2, FBA3; Bacillus subtilis subsp. subtilis str. 168 fbaA]; tagatose-bisphosphate aldolase (EC 4.1.2.40) [Escherichia coli K-12 gatY, kbaY]
   note: natural substrates
   ids: KEGG R01068,R01070; MetaCyc F16ALDOLASE-RXN; SABIO-RK 1338,3; BRENDA BR344,BS398846
5. ATP + alpha-D-glucose = ADP + D-glucose 6-phosphate
   enzyme: glucokinase (EC 2.7.1.2) [Saccharomyces cerevisiae S288C EMI2, GLK1; Escherichia coli K-12 glk; Bacillus subtilis subsp. subtilis str. 168 glcK]; fructokinase (EC 2.7.1.4) [Escherichia coli K-12 mak; Arabidopsis thaliana At2g31390, At1g06030, At1g06020, At3g59480, At4g10260, At1g66430, At5g51830, At1g50390; Bacillus subtilis subsp. subtilis str. 168 gmuE]; allose kinase (EC 2.7.1.55) [Escherichia coli K-12 alsK]; N-acetylglucosamine kinase (EC 2.7.1.59) [Homo sapiens NAGK; Mus musculus Nagk; Saccharomyces cerevisiae S288C NGK1; Escherichia coli K-12 nagK]; N-acylmannosamine kinase (EC 2.7.1.60) [Homo sapiens GNE, NAGK; Mus musculus Gne, Nagk; Escherichia coli K-12 nanK]; glucose-6-phosphatase (EC 3.1.3.9) [Homo sapiens G6PC1, G6PC2, G6PC3; Mus musculus G6pc1, G6pc2, G6pc3]; hexokinase (EC 2.7.1.1) [Homo sapiens HKDC1, HK1, HK2, HK3, GCK; Mus musculus Hkdc1, Hk1, Hk2, Hk3, Gck; Saccharomyces cerevisiae S288C HXK1, HXK2; Arabidopsis thaliana HXK1, HXK2, HXK3, At3g20040, At1g47840, At4g37840]
   note: natural substrates
   ids: KEGG R00299; MetaCyc GLUCOKIN-RXN; SABIO-RK 6915,793,9175; BRENDA BR47759,BS452237
6. ATP + pyruvate = ADP + phosphoenolpyruvate
   enzyme: pyruvate kinase (EC 2.7.1.40) [Homo sapiens PKM, PKLR; Mus musculus Pkm, Pklr; Saccharomyces cerevisiae S288C CDC19, PYK2; Escherichia coli K-12 pykF, pykA; Arabidopsis thaliana At4g26390, PKP1, PKP2, PKP3, PKP4; Bacillus subtilis subsp. subtilis str. 168 pyk]
   note: natural substrates
   ids: KEGG R00200; MetaCyc PEPDEPHOS-RXN; SABIO-RK 9; BRENDA BR47778
7. ATP + 3-phospho-D-glycerate = ADP + 3-phospho-D-glyceroyl phosphate
   enzyme: phosphoglycerate kinase (GTP) (EC 2.7.2.10); phosphoglycerate kinase (EC 2.7.2.3) [Homo sapiens PGK1, PGK2; Mus musculus Pgk1, Pgk2; Saccharomyces cerevisiae S288C PGK1; Escherichia coli K-12 pgk; Arabidopsis thaliana PGK1, At1g56190, PGK3; Bacillus subtilis subsp. subtilis str. 168 pgk]
   note: natural substrates
   ids: KEGG R01512; MetaCyc PHOSGLYPHOS-RXN; SABIO-RK 6,7644; BRENDA BR47826,BS422744
8. ATP + beta-D-fructofuranose 6-phosphate = ADP + beta-D-fructofuranose 1,6-bisphosphate
   enzyme: 6-phosphofructo-2-kinase (EC 2.7.1.105) [Homo sapiens PFKFB1, PFKFB2, PFKFB3, PFKFB4; Mus musculus Pfkfb1, Pfkfb2, Pfkfb4; Saccharomyces cerevisiae S288C PFK26, PFK27, YLR345W; Arabidopsis thaliana FKFBP]; 6-phosphofructokinase (EC 2.7.1.11) [Homo sapiens PFKL, PFKM, PFKP; Mus musculus Pfkl, Pfkm, Pfkp; Saccharomyces cerevisiae S288C PFK1, PFK2; Escherichia coli K-12 pfkA, pfkB; Arabidopsis thaliana PFK1, PFK2, PFK3, PFK4, PFK5, PFK6, PFK7; Bacillus subtilis subsp. subtilis str. 168 pfkA]; tagatose-6-phosphate kinase (EC 2.7.1.144); ADP-specific phosphofructokinase (EC 2.7.1.146)
   note: natural substrates
   ids: KEGG R00756,R04779; MetaCyc 6PFRUCTPHOS-RXN; SABIO-RK 1113,12923,2; BRENDA BR47724,BS357047
9. D-glyceraldehyde 3-phosphate + phosphate + NAD+ = 3-phospho-D-glyceroyl phosphate + NADH + H+
   enzyme: glyceraldehyde-3-phosphate dehydrogenase (phosphorylating) (EC 1.2.1.12) [Homo sapiens GAPDHS, GAPDH; Mus musculus Gapdhs, Gapdh; Saccharomyces cerevisiae S288C TDH1, TDH2, TDH3; Escherichia coli K-12 gapA; Arabidopsis thaliana GAPC1, GAPC2, GAPCP1, GAPCP2; Bacillus subtilis subsp. subtilis str. 168 gapA]; glyceraldehyde-3-phosphate dehydrogenase (NADP+) (phosphorylating) (EC 1.2.1.13) [Arabidopsis thaliana GAPA1, GAPA2, GAPB]; glyceraldehyde-3-phosphate dehydrogenase (NAD(P)+) (phosphorylating) (EC 1.2.1.59) [Bacillus subtilis subsp. subtilis str. 168 gapB]; glyceraldehyde-3-phosphate dehydrogenase (NADP+) (EC 1.2.1.9) [Arabidopsis thaliana ALDH11A3]
   note: NADP+ (ec 1.2.1.59, see R01063); natural substrates
   ids: KEGG R01061; MetaCyc GAPDHSYNEC-RXN_WOP,GAPOXNPHOSPHN-RXN; SABIO-RK 5,7844; BRENDA BR1125_WOP,BS424785
10. D-Glyceraldehyde 3-phosphate = glycerone phosphate
   enzyme: triose-phosphate isomerase (EC 5.3.1.1) [Homo sapiens TPI1; Mus musculus Tpi1; Saccharomyces cerevisiae S288C TPI1; Escherichia coli K-12 tpiA; Arabidopsis thaliana TIM, CTIMC; Bacillus subtilis subsp. subtilis str. 168 tpiA]
   note: natural substrates
   ids: KEGG R01015; MetaCyc TRIOSEPISOMERIZATION-RXN; SABIO-RK 4; BRENDA BR219
Gene names in square brackets are Swiss-Prot proteins with that EC number.